# T-cell surface glycoprotein CD1c (gene CD1C, UniProt P29017, HMDBP11445, locus 1q22-q23); also called CD1c antigen

Organism: Homo sapiens
Location: Cell membrane; Endosome membrane; Single-pass type I membrane protein
General function: Involved in immune response
Specific function: Antigen-presenting protein that binds self and non-self lipid and glycolipid antigens and presents them to T-cell receptors on natural killer T-cells
Domains: C1-set (PF07654)

## Associated metabolites
Cer(d18:1/12:0); Cer(d18:1/18:1(9Z)); Cer(d18:1/16:0); Cer(d18:1/18:0); Cer(d18:1/20:0); Cer(d18:1/22:0); Cer(d18:1/24:1(15Z)); Cer(d18:1/26:0); Cer(d18:1/24:0); Cer(d18:1/25:0); Cer(t18:0/16:0); Cer(d18:1/23:0); Cer(d18:0/12:0); Cer(d18:0/14:0); Cer(d18:0/16:0); Cer(d18:0/18:0); Cer(d18:0/18:1(11Z)); Cer(d18:0/18:1(9Z)); Cer(d18:0/20:0); Cer(d18:0/22:0); Cer(d18:0/22:1(13Z)); Cer(d18:0/23:0); Cer(d18:0/24:0); Cer(d18:0/24:1(15Z)); Cer(d18:0/25:0); Cer(d18:0/26:0); Cer(d18:0/26:1(17Z)); Cer(d18:1/14:0); Cer(d18:1/18:1(11Z)); Cer(d18:1/22:1(13Z)); Sphingosine; Sphingosine 1-phosphate; Glucosylsphingosine; Galactosylsphingosine; Phytosphingosine; Phytosphingosine-1-P; Sphinganine; Sphinganine 1-phosphate; 3-Dehydrosphinganine; 3-O-Sulfogalactosylceramide (d18:1/24:0); Galabiosylceramide (d18:1/9Z-18:1); Galabiosylceramide (d18:1/16:0); Galabiosylceramide (d18:1/18:0); Galabiosylceramide (d18:1/20:0); Galabiosylceramide (d18:1/22:0); Galabiosylceramide (d18:1/24:1(15Z)); Galabiosylceramide (d18:1/26:1(17Z)); Galabiosylceramide (d18:1/26:0); Galabiosylceramide (d18:1/24:0); Galabiosylceramide (d18:1/25:0); LacCer(d18:1/12:0); LacCer(d18:1/24:1(15Z)); LacCer(d18:1/26:1(17Z)); LacCer(d18:1/26:0); LacCer(d18:1/25:0); Trihexosylceramide (d18:1/12:0); Trihexosylceramide (d18:1/9Z-18:1); Trihexosylceramide (d18:1/16:0); Trihexosylceramide (d18:1/18:0); Trihexosylceramide (d18:1/20:0); Trihexosylceramide (d18:1/22:0); Trihexosylceramide (d18:1/24:1(15Z)); Trihexosylceramide (d18:1/26:1(17Z)); Trihexosylceramide (d18:1/24:0); Trihexosylceramide (d18:1/25:0); Tetrahexosylceramide (d18:1/12:0); Tetrahexosylceramide (d18:1/9Z-18:1); Tetrahexosylceramide (d18:1/16:0); Tetrahexosylceramide (d18:1/18:0); Tetrahexosylceramide (d18:1/20:0); Tetrahexosylceramide (d18:1/22:0); Tetrahexosylceramide (d18:1/24:1(15Z)); Tetrahexosylceramide (d18:1/26:1(17Z)); Tetrahexosylceramide (d18:1/26:0); Tetrahexosylceramide (d18:1/24:0); Tetrahexosylceramide (d18:1/25:0); GlcCer(d18:1/12:0); GlcCer(d18:1/9Z-18:1); GlcCer(d18:1/16:0); GlcCer(d18:1/18:0); GlcCer(d18:1/20:0); GlcCer(d18:1/22:0); GlcCer(d18:1/24:1(15Z)); GlcCer(d18:1/26:1(17Z)); GlcCer(d18:1/26:0); GlcCer(d18:1/24:0); GlcCer(d18:1/25:0); LacCer(d18:1/16:0); Dihydroceramide; Galactosylceramide (d18:1/16:0); Galactosylceramide (d18:1/18:0); Galactosylceramide (d18:1/20:0); Galactosylceramide (d18:1/22:0); Galactosylceramide (d18:1/24:1(15Z)); Galactosylceramide (d18:1/26:1(17Z)); Galactosylceramide (d18:1/18:1(9Z)); LacCer(d18:1/18:0); Lactosyceramide (d18:1/18:1(9Z)); LacCer(d18:1/22:0); LacCer(d18:1/24:0); Inositol-P-ceramide; Mannosyl-diinositol-phosphorylceramide; Mannosyl-inositol-phosphorylceramide; 3-O-Sulfogalactosylceramide (d18:1/12:0); 3-O-Sulfogalactosylceramide (d18:1/14:0); 3-O-Sulfogalactosylceramide (d18:1/16:0); 3-O-Sulfogalactosylceramide (d18:1/18:0); 3-O-Sulfogalactosylceramide (d18:1/20:0); 3-O-Sulfogalactosylceramide (d18:1/22:0); 3-O-Sulfogalactosylceramide (d18:1/18:1(9Z)); 3-O-Sulfogalactosylceramide (d18:1/24:1(15Z)); 3-O-Sulfogalactosylceramide (d18:1/26:1(17Z)); Galactosylceramide (d18:1/12:0); Galactosylceramide (d18:1/14:0); SM(d18:1/18:0); SM(d18:0/16:0); SM(d18:1/16:0); SM(d16:1/24:1(15Z)); SM(d17:1/24:0); SM(d17:1/24:1(15Z)); SM(d18:1/24:0); SM(d18:1/26:0); SM(d19:1/24:1(15Z)); SM(d18:0/12:0); SM(d18:0/14:0); SM(d18:0/18:0); SM(d18:0/18:1(11Z)); SM(d18:0/18:1(9Z)); SM(d18:0/20:0); SM(d18:0/22:0); SM(d18:0/22:1(13Z)); SM(d18:0/23:0); SM(d18:0/24:0); SM(d18:0/24:1(15Z)); SM(d18:1/12:0); SM(d18:1/14:0); SM(d18:1/18:1(11Z)); SM(d18:1/18:1(9Z)); SM(d18:1/20:0); SM(d18:1/22:0); SM(d18:1/22:1(13Z)); SM(d18:1/23:0); SM(d18:1/24:1(15Z)); N-Glycoloylganglioside GM2; N-Glycoloylganglioside GM1; Ganglioside GM3 (d18:1/12:0); Ganglioside GM3 (d18:1/9Z-18:1); Ganglioside GM3 (d18:1/16:0); Ganglioside GM3 (d18:1/18:0); Ganglioside GM3 (d18:1/20:0); Ganglioside GM3 (d18:1/22:0); Ganglioside GM3 (d18:1/24:1(15Z)); Ganglioside GM3 (d18:1/26:1(17Z))); Ganglioside GM3 (d18:1/26:0); Ganglioside GM3 (d18:1/24:0); Ganglioside GM3 (d18:1/25:0); Ganglioside GM1 (18:1/12:0); Ganglioside GM1 (18:1/9Z-18:1); Ganglioside GM1 (18:1/16:0); Ganglioside GM1 (18:1/18:0); Ganglioside GM1 (18:1/20:0); Ganglioside GM1 (18:1/22:0); Ganglioside GM1 (d18:1/24:1(15Z)); Ganglioside GM1 (d18:1/26:1(17Z))); Ganglioside GM1 (d18:1/26:0); Ganglioside GM1 (d18:1/24:0); Ganglioside GM1 (d18:1/25:0); Ganglioside GM2 (d18:1/12:0); Ganglioside GM2 (d18:1/9Z-18:1); Ganglioside GM2 (d18:1/16:0); Ganglioside GM2 (d18:1/18:0); Ganglioside GM2 (d18:1/20:0); Ganglioside GM2 (d18:1/22:0); Ganglioside GM2 (d18:1/24:1(15Z)); Ganglioside GM2 (d18:1/26:1(17Z)); Ganglioside GM2 (d18:1/26:0); Ganglioside GM2 (d18:1/24:0); Ganglioside GM2 (d18:1/25:0); Ganglioside GM1 (d18:0/12:0); Ganglioside GM1 (d18:0/14:0); Ganglioside GM1 (d18:0/16:0); Ganglioside GM1 (d18:0/18:0); Ganglioside GM1 (d18:0/18:1(11Z)); Ganglioside GM1 (d18:0/18:1(9Z)); Ganglioside GM1 (d18:0/20:0); Ganglioside GM1 (d18:0/22:0); Ganglioside GM1 (d18:0/22:1(13Z)); Ganglioside GM1 (d18:0/23:0); Ganglioside GM1 (d18:0/24:0); Ganglioside GM1 (d18:0/24:1(15Z)); Ganglioside GM1 (d18:0/25:0); Ganglioside GM1 (d18:0/26:0); Ganglioside GM1 (d18:0/26:1(17Z)); Ganglioside GM1 (d18:1/14:0); Ganglioside GM1 (d18:1/18:1(11Z)); Ganglioside GM1 (d18:1/22:1(13Z)); Ganglioside GM1 (d18:1/23:0); Ganglioside GM2 (d18:0/12:0); Ganglioside GM2 (d18:0/14:0); Ganglioside GM2 (d18:0/16:0); Ganglioside GM2 (d18:0/18:0); Ganglioside GM2 (d18:0/18:1(11Z)); Ganglioside GM2 (d18:0/18:1(9Z)); Ganglioside GM2 (d18:0/20:0); Ganglioside GM2 (d18:0/22:0); Ganglioside GM2 (d18:0/22:1(13Z)); Ganglioside GM2 (d18:0/23:0); Ganglioside GM2 (d18:0/24:0); Ganglioside GM2 (d18:0/24:1(15Z)); Ganglioside GM2 (d18:0/25:0); Ganglioside GM2 (d18:0/26:0); Ganglioside GM2 (d18:0/26:1(17Z)); Ganglioside GM2 (d18:1/14:0); Ganglioside GM2 (d18:1/18:1(11Z)); Ganglioside GM2 (d18:1/22:1(13Z)); Ganglioside GM2 (d18:1/23:0); Ganglioside GM3 (d18:0/12:0); Ganglioside GM3 (d18:0/14:0); Ganglioside GM3 (d18:0/16:0); Ganglioside GM3 (d18:0/18:0); Ganglioside GM3 (d18:0/18:1(11Z)); Ganglioside GM3 (d18:0/18:1(9Z)); Ganglioside GM3 (d18:0/20:0); Ganglioside GM3 (d18:0/22:0); Ganglioside GM3 (d18:0/22:1(13Z)); Ganglioside GM3 (d18:0/23:0); Ganglioside GM3 (d18:0/24:0); Ganglioside GM3 (d18:0/24:1(15Z)); Ganglioside GM3 (d18:0/25:0); Ganglioside GM3 (d18:0/26:0); Ganglioside GM3 (d18:0/26:1(17Z)); Ganglioside GM3 (d18:1/14:0); Ganglioside GM3 (d18:1/18:1(11Z)); Ganglioside GM3 (d18:1/22:1(13Z)); Ganglioside GM3 (d18:1/23:0); Ganglioside GT1b (d18:0/12:0); Ganglioside GT1b (d18:0/14:0); Ganglioside GT1b (d18:0/16:0); Ganglioside GT1b (d18:0/18:0); Ganglioside GT1b (d18:0/18:1(11Z)); Ganglioside GT1b (d18:0/18:1(9Z)); Ganglioside GT1b (d18:0/20:0); Ganglioside GT1b (d18:0/22:0); Ganglioside GT1b (d18:0/22:1(13Z)); Ganglioside GT1b (d18:0/23:0); Ganglioside GT1b (d18:0/24:0); Ganglioside GT1b (d18:0/24:1(15Z)); Ganglioside GT1b (d18:0/25:0); Ganglioside GT1b (d18:0/26:0); Ganglioside GT1b (d18:0/26:1(17Z)); Ganglioside GT1b (d18:1/12:0); Ganglioside GT1b (d18:1/14:0); Ganglioside GT1b (d18:1/16:0); Ganglioside GT1b (d18:1/18:0); Ganglioside GT1b (d18:1/18:1(11Z)); Ganglioside GT1b (d18:1/18:1(9Z)); Ganglioside GT1b (d18:1/20:0); Ganglioside GT1b (d18:1/22:0); Ganglioside GT1b (d18:1/22:1(13Z)); Ganglioside GT1b (d18:1/23:0); Ganglioside GT1b (d18:1/24:0); Ganglioside GT1b (d18:1/24:1(15Z)); Ganglioside GT1b (d18:1/25:0); Ganglioside GT1b (d18:1/26:0); Ganglioside GT1b (d18:1/26:1(17Z)); Ganglioside GT1c (d18:0/12:0); Ganglioside GT1c (d18:0/14:0); Ganglioside GT1c (d18:0/16:0); Ganglioside GT1c (d18:0/18:0); Ganglioside GT1c (d18:0/18:1(11Z)); Ganglioside GT1c (d18:0/18:1(9Z)); Ganglioside GT1c (d18:0/20:0); Ganglioside GT1c (d18:0/22:0); Ganglioside GT1c (d18:0/22:1(13Z)); Ganglioside GT1c (d18:0/23:0); Ganglioside GT1c (d18:0/24:0); Ganglioside GT1c (d18:0/24:1(15Z)); Ganglioside GT1c (d18:0/25:0); Ganglioside GT1c (d18:0/26:0); Ganglioside GT1c (d18:0/26:1(17Z)); Ganglioside GT1c (d18:1/12:0); Ganglioside GT1c (d18:1/14:0); Ganglioside GT1c (d18:1/16:0); Ganglioside GT1c (d18:1/18:0); Ganglioside GT1c (d18:1/18:1(11Z)); Ganglioside GT1c (d18:1/18:1(9Z)); Ganglioside GT1c (d18:1/20:0); Ganglioside GT1c (d18:1/22:0); Ganglioside GT1c (d18:1/22:1(13Z)); Ganglioside GT1c (d18:1/23:0); Ganglioside GT1c (d18:1/24:0); Ganglioside GT1c (d18:1/24:1(15Z)); Ganglioside GT1c (d18:1/25:0); Ganglioside GT1c (d18:1/26:0); Ganglioside GT1c (d18:1/26:1(17Z)); Ganglioside GT2 (d18:0/12:0); Ganglioside GT2 (d18:0/14:0); Ganglioside GT2 (d18:0/16:0); Ganglioside GT2 (d18:0/18:0); Ganglioside GT2 (d18:0/18:1(11Z)); Ganglioside GT2 (d18:0/18:1(9Z)); Ganglioside GT2 (d18:0/20:0); Ganglioside GT2 (d18:0/22:0); Ganglioside GT2 (d18:0/22:1(13Z)); Ganglioside GT2 (d18:0/23:0); Ganglioside GT2 (d18:0/24:0); Ganglioside GT2 (d18:0/24:1(15Z)); Ganglioside GT2 (d18:0/25:0); Ganglioside GT2 (d18:0/26:0); Ganglioside GT2 (d18:0/26:1(17Z)); Ganglioside GT2 (d18:1/12:0); Ganglioside GT2 (d18:1/14:0); Ganglioside GT2 (d18:1/16:0); Ganglioside GT2 (d18:1/18:0); Ganglioside GT2 (d18:1/18:1(11Z)); Ganglioside GT2 (d18:1/18:1(9Z)); Ganglioside GT2 (d18:1/20:0); Ganglioside GT2 (d18:1/22:0); Ganglioside GT2 (d18:1/22:1(13Z)); Ganglioside GT2 (d18:1/23:0); Ganglioside GT2 (d18:1/24:0); Ganglioside GT2 (d18:1/24:1(15Z)); Ganglioside GT2 (d18:1/25:0); Ganglioside GT2 (d18:1/26:0); Ganglioside GT2 (d18:1/26:1(17Z)); Ganglioside GT3 (d18:0/12:0); Ganglioside GT3 (d18:0/14:0); Ganglioside GT3 (d18:0/16:0); Ganglioside GT3 (d18:0/18:0); Ganglioside GT3 (d18:0/18:1(11Z)); Ganglioside GT3 (d18:0/18:1(9Z)); Ganglioside GT3 (d18:0/20:0); Ganglioside GT3 (d18:0/22:0); Ganglioside GT3 (d18:0/22:1(13Z)); Ganglioside GT3 (d18:0/23:0); Ganglioside GT3 (d18:0/24:0); Ganglioside GT3 (d18:0/24:1(15Z)); Ganglioside GT3 (d18:0/25:0); Ganglioside GT3 (d18:0/26:0); Ganglioside GT3 (d18:0/26:1(17Z)); Ganglioside GT3 (d18:1/12:0); Ganglioside GT3 (d18:1/14:0); Ganglioside GT3 (d18:1/16:0); Ganglioside GT3 (d18:1/18:0); Ganglioside GT3 (d18:1/18:1(11Z)); Ganglioside GT3 (d18:1/18:1(9Z)); Ganglioside GT3 (d18:1/20:0); Ganglioside GT3 (d18:1/22:0); Ganglioside GT3 (d18:1/22:1(13Z)); Ganglioside GT3 (d18:1/23:0); Ganglioside GT3 (d18:1/24:0); Ganglioside GT3 (d18:1/24:1(15Z)); Ganglioside GT3 (d18:1/25:0); Ganglioside GT3 (d18:1/26:0); Ganglioside GT3 (d18:1/26:1(17Z)); Ganglioside GD3 (d18:1/12:0); Ganglioside GD3 (d18:1/9Z-18:1); Ganglioside GD3 (d18:1/16:0); Ganglioside GD3 (d18:1/18:0); Ganglioside GD3 (d18:1/20:0); Ganglioside GD3 (d18:1/22:0); Ganglioside GD3 (d18:1/24:1(15Z)); Ganglioside GD3 (d18:1/26:1(17Z)); Ganglioside GD3 (d18:1/26:0); Ganglioside GD3 (d18:1/24:0); Ganglioside GD3 (d18:1/25:0); Ganglioside GD2 (d18:1/12:0); Ganglioside GD2 (d18:1/9Z-18:1); Ganglioside GD2 (d18:1/16:0); Ganglioside GD2 (d18:1/18:0); Ganglioside GD2 (d18:1/20:0); Ganglioside GD2 (d18:1/22:0); Ganglioside GD2 (d18:1/24:1(15Z)); Ganglioside GD2 (d18:1/26:1(15Z)); Ganglioside GD2 (d18:1/26:0); Ganglioside GD2 (d18:1/24:0); Ganglioside GD2 (d18:1/25:0); Ganglioside GD1a (d18:0/12:0); Ganglioside GD1a (d18:0/14:0); Ganglioside GD1a (d18:0/16:0); Ganglioside GD1a (d18:0/18:0); Ganglioside GD1a (d18:0/18:1(11Z)); Ganglioside GD1a (d18:0/18:1(9Z)); Ganglioside GD1a (d18:0/20:0); Ganglioside GD1a (d18:0/22:0); Ganglioside GD1a (d18:0/22:1(13Z)); Ganglioside GD1a (d18:0/23:0); Ganglioside GD1a (d18:0/24:0); Ganglioside GD1a (d18:0/24:1(15Z)); Ganglioside GD1a (d18:0/25:0); Ganglioside GD1a (d18:0/26:0); Ganglioside GD1a (d18:0/26:1(17Z)); Ganglioside GD1a (d18:1/12:0); Ganglioside GD1a (d18:1/14:0); Ganglioside GD1a (d18:1/16:0); Ganglioside GD1a (d18:1/18:0); Ganglioside GD1a (d18:1/18:1(11Z)); Ganglioside GD1a (d18:1/18:1(9Z)); Ganglioside GD1a (d18:1/20:0); Ganglioside GD1a (d18:1/22:0); Ganglioside GD1a (d18:1/22:1(13Z)); Ganglioside GD1a (d18:1/23:0); Ganglioside GD1a (d18:1/24:0); Ganglioside GD1a (d18:1/24:1(15Z)); Ganglioside GD1a (d18:1/25:0); Ganglioside GD1a (d18:1/26:0); Ganglioside GD1a (d18:1/26:1(17Z)); Ganglioside GD1b (d18:0/12:0); Ganglioside GD1b (d18:0/14:0); Ganglioside GD1b (d18:0/16:0); Ganglioside GD1b (d18:0/18:0); Ganglioside GD1b (d18:0/18:1(11Z)); Ganglioside GD1b (d18:0/18:1(9Z)); Ganglioside GD1b (d18:0/20:0); Ganglioside GD1b (d18:0/22:0); Ganglioside GD1b (d18:0/22:1(13Z)); Ganglioside GD1b (d18:0/23:0); Ganglioside GD1b (d18:0/24:0); Ganglioside GD1b (d18:0/24:1(15Z)); Ganglioside GD1b (d18:0/25:0); Ganglioside GD1b (d18:0/26:0); Ganglioside GD1b (d18:0/26:1(17Z)); Ganglioside GD1b (d18:1/12:0); Ganglioside GD1b (d18:1/14:0); Ganglioside GD1b (d18:1/16:0); Ganglioside GD1b (d18:1/18:0); Ganglioside GD1b (d18:1/18:1(11Z)); Ganglioside GD1b (d18:1/18:1(9Z)); Ganglioside GD1b (d18:1/20:0); Ganglioside GD1b (d18:1/22:0); Ganglioside GD1b (d18:1/22:1(13Z)); Ganglioside GD1b (d18:1/23:0); Ganglioside GD1b (d18:1/24:0); Ganglioside GD1b (d18:1/24:1(15Z)); Ganglioside GD1b (d18:1/25:0); Ganglioside GD1b (d18:1/26:0); Ganglioside GD1b (d18:1/26:1(17Z)); Ganglioside GD2 (d18:0/12:0); Ganglioside GD2 (d18:0/14:0); Ganglioside GD2 (d18:0/16:0); Ganglioside GD2 (d18:0/18:0); Ganglioside GD2 (d18:0/18:1(11Z)); Ganglioside GD2 (d18:0/18:1(9Z)); Ganglioside GD2 (d18:0/20:0); Ganglioside GD2 (d18:0/22:0); Ganglioside GD2 (d18:0/22:1(13Z)); Ganglioside GD2 (d18:0/23:0); Ganglioside GD2 (d18:0/24:0); Ganglioside GD2 (d18:0/24:1(15Z)); Ganglioside GD2 (d18:0/25:0); Ganglioside GD2 (d18:0/26:0); Ganglioside GD2 (d18:0/26:1(17Z)); Ganglioside GD2 (d18:1/14:0); Ganglioside GD2 (d18:1/18:1(11Z)); Ganglioside GD2 (d18:1/22:1(13Z)); Ganglioside GD2 (d18:1/23:0); Ganglioside GD3 (d18:0/12:0); Ganglioside GD3 (d18:0/14:0); Ganglioside GD3 (d18:0/16:0); Ganglioside GD3 (d18:0/18:0); Ganglioside GD3 (d18:0/18:1(11Z)); Ganglioside GD3 (d18:0/18:1(9Z)); Ganglioside GD3 (d18:0/20:0); Ganglioside GD3 (d18:0/22:0); Ganglioside GD3 (d18:0/22:1(13Z)); Ganglioside GD3 (d18:0/23:0); Ganglioside GD3 (d18:0/24:0); Ganglioside GD3 (d18:0/24:1(15Z)); Ganglioside GD3 (d18:0/25:0); Ganglioside GD3 (d18:0/26:0); Ganglioside GD3 (d18:0/26:1(17Z)); Ganglioside GD3 (d18:1/14:0); Ganglioside GD3 (d18:1/18:1(11Z)); Ganglioside GD3 (d18:1/22:1(13Z)); Ganglioside GD3 (d18:1/23:0); Ganglioside GQ1c (d18:0/12:0); Ganglioside GQ1c (d18:0/14:0); Ganglioside GQ1c (d18:0/16:0); Ganglioside GQ1c (d18:0/18:0); Ganglioside GQ1c (d18:0/18:1(11Z)); Ganglioside GQ1c (d18:0/18:1(9Z)); Ganglioside GQ1c (d18:0/20:0); Ganglioside GQ1c (d18:0/22:0); Ganglioside GQ1c (d18:0/22:1(13Z)); Ganglioside GQ1c (d18:0/23:0); Ganglioside GQ1c (d18:0/24:0); Ganglioside GQ1c (d18:0/24:1(15Z)); Ganglioside GQ1c (d18:0/25:0); Ganglioside GQ1c (d18:0/26:0); Ganglioside GQ1c (d18:0/26:1(17Z)); Ganglioside GQ1c (d18:1/12:0); Ganglioside GQ1c (d18:1/14:0); Ganglioside GQ1c (d18:1/16:0); Ganglioside GQ1c (d18:1/18:0); Ganglioside GQ1c (d18:1/18:1(11Z)); Ganglioside GQ1c (d18:1/18:1(9Z)); Ganglioside GQ1c (d18:1/20:0); Ganglioside GQ1c (d18:1/22:0); Ganglioside GQ1c (d18:1/22:1(13Z)); Ganglioside GQ1c (d18:1/23:0); Ganglioside GQ1c (d18:1/24:0); Ganglioside GQ1c (d18:1/24:1(15Z)); Ganglioside GQ1c (d18:1/25:0); Ganglioside GQ1c (d18:1/26:0); Ganglioside GQ1c (d18:1/26:1(17Z)); SM(d18:1/26:1(17Z)); SM(d18:0/14:1(9Z)(OH)); SM(d18:0/16:1(9Z)(OH)); SM(d18:0/16:1(9Z)); SM(d18:0/20:2(11Z,14Z)); SM(d18:0/22:1(13Z)(OH)); SM(d18:0/22:2(13Z,16Z)(OH)); SM(d18:0/22:3(10Z,13Z,16Z)); SM(d18:0/24:1(15Z)(OH))

## Gene Ontology
Component: cell part; membrane
Process: antigen processing and presentation; immune response; immune system process

## References
PMID 19349973, PMID 15489334, PMID 16710414, PMID 10488738, PMID 3097645, PMID 2701945, PMID 2447586, PMID 10899914, PMID 10786796, PMID 10890914